Organism: Arabidopsis thaliana
Source: PlantGSEA

Genes (463):
AIP2, AIRP1, AIRP2, APC11, APD1, APD2, ARI1, ARI10, ARI11, ARI12, ARI13, ARI15, ARI2, ARI3, ARI5, ARI7, ARI8, ARI9, AT1G01350, AT1G02610, AT1G03370, AT1G04360, AT1G04790, AT1G05120, AT1G08050,
AT1G09060, AT1G10650, AT1G11020, AT1G11100, AT1G11950, AT1G12470, AT1G12760, AT1G13195, AT1G14200, AT1G14260, AT1G17970, AT1G18470, AT1G18660, AT1G18760, AT1G18770, AT1G18780, AT1G18910, AT1G19310, AT1G19680, AT1G20823, AT1G21960, AT1G22510, AT1G22670, AT1G23980, AT1G24440,
AT1G24580, AT1G26800, AT1G28040, AT1G30860, AT1G32360, AT1G32530, AT1G32740, AT1G33480, AT1G35330, AT1G35625, AT1G35630, AT1G36950, AT1G45180, AT1G47570, AT1G49200, AT1G49210, AT1G49220, AT1G49230, AT1G49850, AT1G50410, AT1G50440, AT1G51930, AT1G53010, AT1G53190, AT1G53820,
AT1G55530, AT1G57730, AT1G60360, AT1G60610, AT1G61620, AT1G62310, AT1G62370, AT1G63170, AT1G63840, AT1G66610, AT1G66620, AT1G66630, AT1G66650, AT1G67180, AT1G67800, AT1G68070, AT1G68180, AT1G68820, AT1G69330, AT1G71980, AT1G72175, AT1G72200, AT1G72220, AT1G73760, AT1G73950,
AT1G74370, AT1G74410, AT1G74620, AT1G74870, AT1G74990, AT1G75400, AT1G77770, AT1G77830, AT1G80400, AT2G01275, AT2G02960, AT2G03000, AT2G14835, AT2G15260, AT2G15580, AT2G18670, AT2G19610, AT2G20030, AT2G20650, AT2G21380, AT2G21420, AT2G21500, AT2G22120, AT2G22690, AT2G23780,
AT2G24480, AT2G25360, AT2G25410, AT2G26130, AT2G26135, AT2G27940, AT2G28920, AT2G29840, AT2G34000, AT2G34200, AT2G34990, AT2G35330, AT2G35420, AT2G35910, AT2G37150, AT2G37580, AT2G37950, AT2G38920, AT2G38970, AT2G39100, AT2G40770, AT2G41980, AT2G42030, AT2G42350, AT2G42360,
AT2G44330, AT2G44410, AT2G44580, AT2G45530, AT2G46160, AT2G46495, AT2G47090, AT2G47560, AT3G02290, AT3G02340, AT3G03550, AT3G05250, AT3G05545, AT3G05670, AT3G06330, AT3G07120, AT3G07200, AT3G08505, AT3G09760, AT3G10815, AT3G10910, AT3G11110, AT3G13228, AT3G13430, AT3G14250,
AT3G14320, AT3G14970, AT3G15070, AT3G15740, AT3G16600, AT3G18773, AT3G18930, AT3G19910, AT3G19950, AT3G20010, AT3G23060, AT3G25030, AT3G26730, AT3G27330, AT3G28620, AT3G28880, AT3G29270, AT3G30460, AT3G43180, AT3G43430, AT3G43750, AT3G45470, AT3G45480, AT3G45510, AT3G45540,
AT3G45555, AT3G45560, AT3G45570, AT3G45580, AT3G45630, AT3G47160, AT3G47180, AT3G47550, AT3G48030, AT3G48070, AT3G51325, AT3G53690, AT3G54360, AT3G54780, AT3G56580, AT3G58030, AT3G58720, AT3G60080, AT3G60300, AT3G61180, AT3G61550, AT3G61790, AT3G62240, AT3G62970, AT4G00070,
AT4G00305, AT4G00990, AT4G01020, AT4G01023, AT4G01270, AT4G03000, AT4G03965, AT4G05350, AT4G08460, AT4G09100, AT4G09110, AT4G09120, AT4G09130, AT4G09560, AT4G10150, AT4G10160, AT4G11680, AT4G12140, AT4G12150, AT4G12190, AT4G12210, AT4G13100, AT4G13490, AT4G15975, AT4G17245,
AT4G17680, AT4G17910, AT4G17920, AT4G18110, AT4G19670, AT4G22250, AT4G26400, AT4G26580, AT4G27880, AT4G28370, AT4G28890, AT4G30370, AT4G30400, AT4G31450, AT4G32600, AT4G32670, AT4G33565, AT4G33940, AT4G35070, AT4G35840, AT4G37880, AT4G38140, AT4G39050, AT4G39140, AT4G40070,
AT5G01070, AT5G01160, AT5G01880, AT5G01960, AT5G01980, AT5G03180, AT5G03450, AT5G05130, AT5G05280, AT5G05530, AT5G05830, AT5G05910, AT5G06420, AT5G06490, AT5G07040, AT5G07225, AT5G07640, AT5G08139, AT5G08750, AT5G10370, AT5G10650, AT5G12310, AT5G15790, AT5G15820, AT5G17600,
AT5G18260, AT5G18650, AT5G18760, AT5G19430, AT5G20885, AT5G22920, AT5G23110, AT5G24870, AT5G25560, AT5G37200, AT5G37230, AT5G37250, AT5G37270, AT5G37280, AT5G37560, AT5G37870, AT5G37890, AT5G37910, AT5G37930, AT5G38070, AT5G38895, AT5G40250, AT5G41350, AT5G41400, AT5G41430,
AT5G41440, AT5G41450, AT5G42200, AT5G42940, AT5G43200, AT5G43420, AT5G43530, AT5G44690, AT5G45290, AT5G46650, AT5G47050, AT5G47610, AT5G48655, AT5G49665, AT5G52150, AT5G53360, AT5G53910, AT5G54990, AT5G55970, AT5G57750, AT5G57820, AT5G58787, AT5G59000, AT5G60250, AT5G60580,
AT5G60710, AT5G60820, AT5G62460, AT5G62910, AT5G66070, AT5G67120, ATCRT1, ATL15, ATL2, ATL3, ATL4, ATL43, ATL5, ATL6, ATL63, ATL8, ATL9, BB, BRCA1, BRG1, BRG2, BRG3, BRH1, BRIZ1, BRIZ2,
BTS, CER9, CIP8, CNI1, COP1, DAL1, DEP, DNF, DRIP1, DRIP2, EDA16, EDA18, EDA40, Hrd1A, Hrd1B, HUB1, IBM1, KEG, LOG2, LUL1, LUL2, LUL3, LUL4, MBR1, MBR2,
MEE16, NHL8, NIP2, NLA, ORTHL, PEX10, PIT1, PRT1, RAD5, RDUF1, RDUF2, RFI2, RGLG1, RGLG2, RGLG3, RGLG4, RHA1A, RHA1B, RHA2A, RHA2B, RHA3A, RHA3B, RHB1A, RHC1A, RHC2A,
RHF1A, RHF2A, RIE1, RIN2, RIN3, RING, RING1, RING1A, RING1B, RKP, RMA1, RMA2, RMA3, RMR1, SBP1, SDIR1, SGR9, SHA1, SINAT2, SIS3, SPL2, TED3, VIM1, VIM2, VIM3,
VIM4, VIM5, VPS11, VPS41, WAVH1, WAVH2, XBAT31, XBAT32, XBAT33, XBAT34, XBAT35, XERICO, ZCF61

Gene list: E3_RING_FINGER_FAMILY
E3 - RING finger family
Collection: other
